Subunit: H2AC4
Organism: Homo sapiens

Complexes listed under this subunit:
H2AC4, SIRT5 [PDB; PDB:6acl]
H2AC4, H2BC11 [PDB; PDB:2rvq]
H2AC4 x2 [PDB; PDB:8uq9, PDB:8uq8]
TERT, H2BC12, H2AC4 [PDB; PDB:7v99]
H2AC4 x3, H2BC11 x3, SUPT16H x3 [PDB; PDB:8i17]